Malondialdehyde
Sinosolenaia oleivora, Comparative Toxicogenomics Database, MeSH D008315

Effects on cell and tissue processes:
- [Ammonia results in increased lipid oxidation] which results in increased abundance of Malondialdehyde, in Hepatopancreas (PMID 39481765)
